EC 1.14.11.70: 7-deoxycylindrospermopsin hydroxylase (BRENDA)
Reaction: 7-deoxycylindrospermopsin + 2-oxoglutarate + O2 = 7-epi-cylindrospermopsin + succinate + CO2
Class: Oxidoreductases > Acting on paired donors, with incorporation or reduction of molecular oxygen > With 2-oxoglutarate as one donor, and incorporation of one atom of oxygen into each donor
Synonyms: cyrI
MetaCyc pathways: cylindrospermopsin biosynthesis

Protein:
- Oscillatoria sp. PCC 7926, Kamptonema formosum PCC 6407, Kamptonema sp. PCC 6506, Oscillatoria sp. PCC 10702, Oscillatoria sp. PCC 7930 [Mazmouz 2018, Mazmouz 2011]

Natural substrates and products:
- 7-deoxycylindrospermopsin + 2-oxoglutarate + O2 -> 7-epi-cylindrospermopsin + succinate + CO2; Oscillatoria sp. PCC 7926, Oscillatoria sp. PCC 10702, Kamptonema formosum PCC 6407, Kamptonema sp. PCC 6506, Oscillatoria sp. PCC 7930 [Mazmouz 2018, Mazmouz 2011]
- 7-deoxycylindrospermopsin + 2-oxoglutarate + O2 -> cylindrospermopsin + succinate + CO2; Oscillatoria sp. PCC 7926, Oscillatoria sp. PCC 10702, Kamptonema formosum PCC 6407, Kamptonema sp. PCC 6506, Oscillatoria sp. PCC 7930 [Mazmouz 2018, Mazmouz 2011]

Metals and ions:
- Fe2+ (dependent on, 0.05 mM used in assay conditions); Oscillatoria sp. PCC 7926, Oscillatoria sp. PCC 10702, Kamptonema formosum PCC 6407, Kamptonema sp. PCC 6506, Oscillatoria sp. PCC 7930 [Mazmouz 2011]
- Fe2+ (dependent on. Km value is 0.0021 mM. 0.05 mM used in assay conditions); Oscillatoria sp. PCC 7926 [Mazmouz 2018]

Inhibitors (-):
- 7-deoxycylindrospermopsin (substrate inhibition); Oscillatoria sp. PCC 7926 [Mazmouz 2011]
- 7-deoxycylindrospermopsin (the enzyme is strongly inhibited by 7-deoxycylindrospermopsin at concentration higher than 0.001 mM); Oscillatoria sp. PCC 7926 [Mazmouz 2018]

Ki:
- 0.036 mM for 7-deoxycylindrospermopsin (pH and temperature not specified in the publication); Oscillatoria sp. PCC 7926 [Mazmouz 2011]

KM:
- 0.0012 mM for 7-deoxycylindrospermopsin (pH and temperature not specified in the publication); Oscillatoria sp. PCC 7926 [Mazmouz 2011]
- 0.0032 mM for 2-oxoglutarate (pH 7.4 and 28°C); Oscillatoria sp. PCC 7926 [Mazmouz 2018]
- 0.019 mM for 7-deoxycylindrospermopsin (pH 7.4 and 28°C); Oscillatoria sp. PCC 7926 [Mazmouz 2018]

kcat:
- 0.03 s-1 for 2-oxoglutarate (pH 7.4 and 28°C); Oscillatoria sp. PCC 7926 [Mazmouz 2018]

kcat/KM:
- 38.3 mM-1 s-1 for 7-deoxycylindrospermopsin (pH 7.4 and 28°C); Oscillatoria sp. PCC 7926 [Mazmouz 2018]

Function:
- metabolism (the enzyme catalyses the last step of the biosynthesis of the cyanobacterial cytotoxin cylindrospermopsin); Oscillatoria sp. PCC 7926, Oscillatoria sp. PCC 10702, Kamptonema formosum PCC 6407, Kamptonema sp. PCC 6506, Oscillatoria sp. PCC 7930 [Mazmouz 2011]

Variants:
- D159A (inactive); Oscillatoria sp. PCC 7926 [Mazmouz 2018]
- H157A (inactive); Oscillatoria sp. PCC 7926 [Mazmouz 2018]
- H247A (inactive); Oscillatoria sp. PCC 7926 [Mazmouz 2018]
- R257A (inactive); Oscillatoria sp. PCC 7926 [Mazmouz 2018]

Subunits:
- x * 33581, quadrupole time-of-flight mass spectrometry; Kamptonema sp. PCC 6506 [Mazmouz 2011]
- x * 33582, calculated from amino acid sequence; Kamptonema sp. PCC 6506 [Mazmouz 2011]
- x * 33859, quadrupole time-of-flight mass spectrometry; Oscillatoria sp. PCC 7926 [Mazmouz 2011]
- x * 33860, calculated from amino acid sequence; Oscillatoria sp. PCC 7926 [Mazmouz 2011]

Cloning:
- expressed in Escherichia coli BL21-CodonPlus (DE3)-RIL cells; Oscillatoria sp. PCC 7926, Oscillatoria sp. PCC 10702, Kamptonema formosum PCC 6407, Kamptonema sp. PCC 6506, Oscillatoria sp. PCC 7930 [Mazmouz 2018, Mazmouz 2011]
- expressed in Escherichia coli BL21-CodonPlus® (DE3)-RIL cells; Oscillatoria sp. PCC 7926 [Mazmouz 2011]

Purification:
- His-Trap nickel column chromatography and Superdex S200 gel filtration; Oscillatoria sp. PCC 7926 [Mazmouz 2018]
- HisTrap Ni-affinity column chromatography; Oscillatoria sp. PCC 7926, Oscillatoria sp. PCC 10702, Kamptonema formosum PCC 6407, Kamptonema sp. PCC 6506, Oscillatoria sp. PCC 7930 [Mazmouz 2011]

Names used:
- cyrI; Oscillatoria sp. PCC 7926, Oscillatoria sp. PCC 10702, Kamptonema formosum PCC 6407, Kamptonema sp. PCC 6506, Oscillatoria sp. PCC 7930 [Mazmouz 2018, Mazmouz 2011]

References:
[Mazmouz 2018] Mazmouz, R.; Essadik, I.; Hamdane, D.; Mejean, A.; Ploux, O. Characterization of CyrI, the hydroxylase involved in the last step of cylindrospermopsin biosynthesis Binding studies, site-directed mutagenesis and stereoselectivity (2018), Arch. Biochem. Biophys., 647, 1-9 .
[Mazmouz 2011] Mazmouz, R.; Chapuis-Hugon, F.; Pichon, V.; Mejean, A.; Ploux, O. The last step of the biosynthesis of the cyanotoxins cylindrospermopsin and 7-epi-cylindrospermopsin is catalysed by CyrI, a 2-oxoglutarate-dependent iron oxygenase (2011), ChemBioChem, 12, 858-862 .